# C1b-C1c:*-C2b:C1c+O7a-C1c+O1a; C1c-C1c:O7a+*-*+N1b:C1b+C1b-C1b+C1c; O7a-O1a:C7a-*:C1b-C1c
KEGG reaction class RC03600 (atom-type changes at the reaction centre, the different atoms and the matched atoms)

Substrate-product pairs:
- Phosphatidylethanolamine / Ceramide phosphoethanolamine

Reactions:
- Phosphatidylethanolamine + N-Acylsphingosine <=> Ceramide phosphoethanolamine + 1,2-Diacyl-sn-glycerol (R13541)
